TATA box-binding protein-associated factor RNA polymerase I subunit C
KEGG ortholog K15214
Symbol: TAF1C

Functional classification
* KEGG Orthology (KO) > Brite Hierarchies > Protein families: genetic information processing > Transcription machinery
* Transcription machinery > Eukaryotic type > RNA polymerase I system > Basal transcription factors > SL1/TIF-1B

Genes in model organisms
* Homo sapiens (human): TAF1C
* Mus musculus (house mouse): Taf1c
* Rattus norvegicus (rat): Taf1c
* Danio rerio (zebrafish): taf1c

References
* Friedrich JK et al. TBP-TAF complex SL1 directs RNA polymerase I pre-initiation complex formation and stabilizes upstream binding factor at the rDNA promoter. J Biol Chem 280:29551-8 (2005) doi:10.1074/jbc.M501595200
